Type: protein
Organism: Homo sapiens

Targets:
[this protein] up-regulates the activity of GNA14 by binding. PMID 31160049
[this protein] up-regulates the activity of GNAI3 by binding. PMID 31160049

Regulator: FPR2
Identifier: P25090
Protein name: N-formyl peptide receptor 2